A biochemical reaction

[Equation]
UDP-alpha-D-galactose + N-Acetyl-D-glucosamine <=> UDP + N-Acetyllactosamine

[Compounds]
  UDP (C00015, C9H14N2O12P2)
  UDP-alpha-D-galactose (C00052, C15H24N2O17P2)
  N-Acetyl-D-glucosamine (C00140, C8H15NO6)
  N-Acetyllactosamine (C00611, C14H25NO11)

[Substrate-product pairs]
  UDP / UDP-alpha-D-galactose (RC00005)
  N-Acetyl-D-glucosamine / N-Acetyllactosamine (RC00049)

This reaction is UDP-alpha-D-galactose:N-acetyl-D-glucosamine 4-beta-D-galactosyltransferase.
KEGG reaction R01205

[Enzymes]
  N-acetyllactosamine synthase (EC 2.4.1.90)

[Comment]
  Same as: R06055

[Cross-references]
  RHEA: 17748
